# adipo paqr
Organism: Homo sapiens
Source: Surfaceome, functional category of intercellular communication
Parent category: receptor

Members (1):
ADIPOR2